Pathway: L-methionine biosynthesis via de novo pathway
Organism: Pyrococcus abyssi (strain GE5 / Orsay)

Class: Amino-acid biosynthesis

Member: Methionine synthase, gene metE (PYRAB09060), UniProt Q9V085, EC 2.1.1.-
  Cofactors: Zn(2+)
  Function: Catalyzes the transfer of a methyl group to L-homocysteine resulting in methionine formation. The physiological methyl donor is unknown.
  Evidence for the pathway: by sequence model
